Pathway figure: Dual-targeted effects of AHP-PLGA-hemin/ CoPP in obesity-induced T2DM and diet-induced NASH mouse models
Paper: Targeted therapeutic strategies as alternative and sustainable treatment options for obesity-induced steatohepatitis. Thendo I. Mabuda, et al. Rev Endocr Metab Disord. 2025 Jun 25;26(6). PMC12602609, F3
Automatic matches of the figure's words to Homo sapiens gene names (unchecked): SIRT1, FASN, TG

Caption: Dual-targeted effects of AHP-PLGA-hemin/ CoPP in obesity-induced T2DM and diet-induced NASH mouse models. AHP-PLGA-hemin/ CoPP reversed the metabolic dysfunction by (a) conversion of WAT into BAT via the SIRT1 pathway, (b) switched M1 macrophages into anti-inflammatory M2 macrophages via AMPK signaling, (c) reduce expression of FASN and SREBP1c, (d) reduce inflammation by switching M1 Kupffer cells into M2 Kupffer cells and activate hepatic stellate cells, (e) reduction of systemic lipids and cytokines from WAT, hepatic steatosis, inflammation, and fibrosis. Reprinted with permission from [21]. Copyright © 2022, Wiley
